Convergence of miR-143 overexpression, oxidative stress and cell death in HCT116 human colon cancer cells
Convergence of miR-143 overexpression, oxidative stress and cell death in HCT116 human colon cancer cells. Sofia E. Gomes, et al. PLoS One. 2018;13(1):e0191607. PMC5779689, F2

Nodes represent proteins and lines connecting nodes indicate direct, or indirect interactions between proteins. Red nodes represent proteins involved in response to ROS (Biological Process GO pathway number 0000302).

Candidate Homo sapiens genes, from OCR of the figure and alias matching: LAP3, GLUD1, PRDX6, TPI1, SOD1, EIF4A1, RPSA, PROX2, HSPA9, HSPD1, STIP1, ENO1, RANBP1, PA2G4, SGTA, RUVBL2, TCP1, CCT2, RNH1, PCNA, CCT3, CALR, YWHAZ, ANXA2, RBBP7, ARHGDIA, EZR, ANXA1
Candidate Mus musculus genes, from OCR of the figure and alias matching: Lap3, Glud1, Prdx6, Tpi1, Sod1, Eif4a1, Rpsa, Prox2, Hspa9, Hspd1, Stip1, Eno1, Ranbp1, Pa2g4, Sgta, Ruvbl2, Tcp1, Cct2, Rnh1, Pcna, Cct3, Calr, Ywhaz, Anxa2, Rbbp7, Arhgdia, Ezr, Anxa1
